androst-4-ene-3,17-dione (Homo sapiens): relations recorded in HumanCyc
The pairs below are inferred automatically from reactions and complexes. Any citations are for those, not for the pair itself.

androst-4-ene-3,17-dione is produced from testosterone [PMID 10049998].